Category: Lipid droplets
Organism: Homo sapiens
Source: HPA subcellular, additional location

Members (9):
- ACSL3, EDA, LPCAT1, LPCAT2, NSDHL, PLIN4, SET, SETSIP, SHISA3